Huntington's disease
Homo sapiens, PhosphoSitePlus disease-associated sites

Proteins with increased modification (1):
- TP53 (tumor protein p53): S46-p increased; PMID 22011578

Proteins with decreased modification (1):
- HTT (huntingtin): S16-p decreased; S13-p decreased; S419-p decreased (phosphorylation decreased in HD; experimental phosphorylation restores defects in function); T3-p decreased; PMID 20064390, 18772195, 29162692
